Kinetic measurements of one enzymatic reaction
Homo sapiens: unspecific monooxygenase (EC 1.14.14.1), CYP2C9 (P11712). Source: CYP2C9 and OATP1B1 genetic polymorphisms affect the metabolism and transport of glimepiride and gliclazide (PMID 30030468).
  - forward direction; rate law Michaelis-Menten; recombinant; 37 °C; concentration(Glimepiride) 1e-06 to 8e-05 M, Vmax 3.597e-07 ± 1.297e-07 mol s^-1 g^-1, concentration(unknown compound) 0.25 mg/ml, Vmax/Km(Glimepiride) 0.1242 ± 0.05033 l g^-1 s^-1, Km(Glimepiride) 2.97e-06 ± 1.18e-06 M
  - forward direction; rate law Michaelis-Menten; recombinant; 37 °C; concentration(unknown compound) 0.25 mg/ml, Vmax/Km(Glimepiride) 0.0685 ± 0.02617 l g^-1 s^-1, Km(Glimepiride) 3.26e-06 ± 1.76e-06 M, Vmax 2.615e-07 ± 9.917e-08 mol s^-1 g^-1, concentration(Glimepiride) 1e-06 to 8e-05 M
  - forward direction; rate law Michaelis-Menten; recombinant; 37 °C; Vmax/Km(Glimepiride) 0.04033 ± 0.02467 l g^-1 s^-1, Km(Glimepiride) 3.7e-06 ± 2.34e-06 M, Vmax 1.528e-07 ± 5.05e-08 mol s^-1 g^-1, concentration(unknown compound) 0.25 mg/ml, concentration(Glimepiride) 1e-06 to 8e-05 M

Reaction: O2 + Glimepiride + [reduced NADPH-hemoprotein reductase] <-> H2O + [oxidized NADPH-hemoprotein reductase] + Hydroxyglimepiride (SABIO-RK)